Epha7
Organism: Mus musculus
Protein name: Ephrin type-A receptor 7

Ligands in cell-cell communication lists:
- Efna1 (Ephrin-A1): listed by Baccin 2020, Cain 2020, CellChatDB v2, CellTalkDB, ConnectomeDB2025, Ding 2016, LIANA mouse consensus, NicheNet v1, OmniPath ligrecextra, Skelly 2018; EPHA signalling; cell-cell contact; stimulation; secreted ligand; curators' verdict: not expressed; PMID 15114347, 9330863, 11114742, 22568954, 8755474, 24003208, 16189514, 23331499, 9576626
- Efna2 (Ephrin-A2): listed by Baccin 2020, Cain 2020, CellChatDB v2, CellTalkDB, ConnectomeDB2025, LIANA mouse consensus, NicheNet v1, OmniPath ligrecextra, Skelly 2018; EPHA signalling; cell-cell contact; stimulation; membrane ligand; curators' verdict: not expressed; PMID 15114347, 10366629, 11114742, 22568954, 24003208, 9330863, 23331499, 9576626
- Efna3 (Ephrin-A3): listed by Baccin 2020, Cain 2020, CellChatDB v2, CellTalkDB, ConnectomeDB2025, LIANA mouse consensus, NicheNet v1, OmniPath ligrecextra, Skelly 2018; EPHA signalling; cell-cell contact; inferred from the human pair; stimulation; membrane ligand; curators' verdict: not expressed; PMID 15114347, 10366629, 11114742, 22568954, 24003208, 9330863, 23331499, 9576626
- Efna4 (Ephrin-A4): listed by Baccin 2020, Cain 2020, CellChatDB v2, CellTalkDB, ConnectomeDB2025, LIANA mouse consensus, NicheNet v1, OmniPath ligrecextra, Skelly 2018; EPHA signalling; cell-cell contact; stimulation; membrane ligand; curators' verdict: not expressed; PMID 15114347, 11114742, 22568954, 8755474, 24003208, 23331499, 9576626
- Efna5 (Ephrin-A5): listed by Baccin 2020, Cain 2020, CellChatDB v2, CellTalkDB, ConnectomeDB2025, LIANA mouse consensus, NicheNet v1, OmniPath ligrecextra, Skelly 2018; EPHA signalling; cell-cell contact; inferred from the human pair; stimulation; membrane ligand; curators' verdict: not expressed; PMID 15114347, 23657875, 11114742, 10366629, 22568954, 24003208, 23331499, 9576626, 18988627
- Efnb1 (Ephrin-B1): listed by CellTalkDB, NicheNet v1; predicted; PMID 10792438
- Efnb2 (Ephrin-B2): listed by CellTalkDB, NicheNet v1; predicted; PMID 25139858
- Dsc2 (Desmocollin-2): listed by NicheNet v1; predicted
- Dsg2 (Desmoglein-2): listed by NicheNet v1; predicted
- Efnb3 (Ephrin-B3): listed by NicheNet v1; predicted
- Jag2 (Protein jagged-2): listed by NicheNet v1; predicted
- Rtn4 (Reticulon-4): listed by NicheNet v1; predicted
- Wnt5a (Protein Wnt-5a): listed by LIANA mouse consensus